Transmission of nerve impulse enabled by kif2a Drer
Organism: Danio rerio
Type: Gene Ontology causal activity model
Gene products: kif2a

Activities:
1. activity of kif2a [mutant phenotype: PMID 34404749]
   is causally upstream of or within habituation [mutant phenotype: PMID 34404749]
2. activity of kif2a [mutant phenotype: PMID 34404749]
   is causally upstream of or within swimming behavior [mutant phenotype: PMID 34404749]
3. activity of kif2a [mutant phenotype: PMID 34404749]
   is causally upstream of or within neuron development [mutant phenotype: PMID 34404749]
4. activity of kif2a [mutant phenotype: PMID 34404749]
   is causally upstream of or within transmission of nerve impulse [mutant phenotype: PMID 34404749]